EC 3.2.1.17: lysozyme (BRENDA) (part 10 of 14)

pH range:
- active at acidic pH; Lactococcus lactis [Huard 2003]
- 2.5-7; Clostridium acetobutylicum [Croux 1992]
- 2.5-8; Saccharopolyspora erythraea [Morita 1978]
- 2.5-8.5; Tequatrovirus T4 [Szewczyk 1981]
- 3-5 (pH 3: about 65% of maximal activity, pH 5: about 40% of maximal activity, substrate: (GlcNAc)5); Rhea americana [Pooart 2005]
- 3-7; Bos taurus [Pahud 1982]
- 3-8; Ceratitis capitata [Fernandez-Sousa 1977]
- 3-8 (activity range, profile overview); Ruditapes philippinarum [Kim 2012]
- 3-9; Triticum aestivum [Audy 1988]
- 3-9 (activity range); Bacillus licheniformis [Zhang 2014]
- 3-9 (around 40-50% activity at pH 3.0-7.0, 100% activity at pH 8.0, about 20% activity at pH 9.0); Brassica oleracea [Manikandan 2015]
- 3.3-4.7 (pH 3.3: about 70% of maximal activity, pH 4.7: about 50% of maximal activity, substrate: N,N',N''-triacetyl chitotrioside); Musca domestica [Cancado 2007]
- 3.4-6.5 (pH 3.4: about 40% of maximal activity, pH 6.5: about 40% of maximal activity, lytic activity towards Micrococcus lysodeikticus); Musca domestica [Cancado 2007]
- 3.5-7; Brassica sp. [Bernier 1971]
- 3.5-8 (immobilized enzyme, activity range, profile overview); Gallus gallus [Lian 2012]
- 4-7; Musca domestica [Ito 1995]
- 4-8; Oncorhynchus mykiss [Grinde 1988]
- 4-8.5; Tequatrovirus T4 [Szewczyk 1983]
- 4-9 (more than 50% activity between pH 4.0 and 9.0); Schistocerca gregaria [Elmogy 2015]
- 4.4-6.4 (pH 4.4 and pH 6.4: more than 50% of maximal activity); Monodonta labio [Miyauchi 2007]
- 4.5-5.5 (pH 4.5: about 60% of maximal activity, pH 5.5: about 70% of maximal activity, substrate: lyophilized cell wall of Micrococcus luteus); Casuarius casuarius [Pooart 2005]
- 4.5-6 (pH 4.5: about 40% of maximal activity, pH 6.0: about 65% of maximal activity, at ionic strength 0.1); Salmo salar [Kyomuhendo 2007]
- 4.5-8 (pH 4.5: about 60% of maximal activity, pH 8.0: about 60% of maximal activity); Bacillus sp. (in: Bacteria) [Yan 2008]
- 4.5-8.5; Oryctolagus cuniculus [Carroll 1979]
- 4.5-9.5; Nilssonia gangetica, Staphylococcus aureus [Gayen 1977, Hawiger 1968]
- 4.8-5.6 (pH 4.8 and pH 5.6: more than 50% of maximal activity); Omphalius pfeifferi [Miyauchi 2007]
- 4.8-6.2 (more than 50% activity in the pH range); Saxidomus purpurata [Miyauchi 2006]
- 5-10; Lederbergvirus P22 [Koteswara Rao 1971]
- 5-10 (FII); Pseudomonas aeruginosa [Wang 1997]
- 5-6.5 (pH 5: about 45% of maximal activity, pH 6.5: about 50% of maximal activity, substrate: lyophilized cell wall of Micrococcus luteus); Struthio camelus [Pooart 2005]
- 5-6.5 (pH 5: about 60% of maximal activity, pH 6.5: about 50% of maximal activity, substrate: lyophilized cell wall of Micrococcus luteus); Anser sp. [Pooart 2005]
- 5-7; Gallus gallus [Kato 1992]
- 5-7 (pH 5.0: about 45% of maximal activity, pH 7.0: about 75% of maximal activity, isoenzyme SSTL B, ionic strength 0.1); Pelodiscus sinensis [Thammasirirak 2006]
- 5-7 (pH 5.0: about 50% of maximal activity, pH 7.0: about 90% of maximal activity, ionic strength 0.1); Amyda cartilaginea [Thammasirirak 2006]
- 5-7 (pH 5.0: about 60% of maximal activity, pH 7.0: about 35% of maximal activity, isoenzyme SSTL A, ionic strength 0.1); Pelodiscus sinensis [Thammasirirak 2006]
- 5-7 (pH 5.0: wild-type enzyme shows about 80% of maximal activity, S6K-lysozyme and S7-lysozyme shows about 60% of maximal activity, pH 7.0: about 40% of maximal activity, wild-type enzyme, S6K-lysozyme and S7-lysozyme, lysis of Micrococcus lysodeikticus cells); Gallus gallus [Xu 2004]
- 5-7.5 (pH 5.0: about 75% of maximal activity, pH 7.5: about 40% of maximal activity); Bufo gargarizans andrewsi [Zhao 2006]
- 5-9; Pseudomonas aeruginosa [Ochi 1978]
- 5-9 (activity range, recombinant enzyme); Homo sapiens [Yang 2011]
- 5-9 (highest activity between pH 5.0 and 9.0); Hirudo medicinalis [Kurdyumov 2015]
- 5.3-8 (pH 5.3 and pH 8.0: more than 50% of maximal activity); Liolophura japonica [Miyauchi 2007]
- 5.4-7.2 (wild-type and two-active site lysozyme both retain over 80% activity as determined by assaying the lysis of Micrococcus lysodeikticus cells over a pH range of 5.3 to 7.2); Homo sapiens [Li 2007]
- 5.5-7; Oryctolagus cuniculus [Ito 1990]
- 6-7 (pH 6.0: about 60% of maximal activity, pH 7.0: about 55% of maximal activity); Xanthomonas phage Xo411 [Lee 2006]
- 6-9 (FI); Pseudomonas aeruginosa [Wang 1997]
- 6.5-7.5 (pH 6.5: about 55% of maximal activity, pH 7.5: about 20% of maximal activity, at ionic strength 0.03); Salmo salar [Kyomuhendo 2007]
- 6.5-8.5 (from pH 6.5-8.5, the rising of the pH results in decrease in lytic activity of native enzyme and mutant _K1insK, but not _K1insK); Homo sapiens [Tsuchiya 2007]

Temperature optimum:
- 22 °C (assay at); Ictalurus punctatus [Pridgeon 2013]
- 22 °C (assay at room temperature); Gallus gallus [Moghadam 2012]
- 25 °C (assay at); Homo sapiens, Gallus gallus [Gill 2011, Liburdi 2012]
- 25 °C (assay at, lytic activity, substrate lyophilized cell wall of Micrococcus luteus); Meretrix lusoria [Kuwano 2013]
- 25 °C (assay at, substrate Micrococcus lysodeikticus cell walls); Hirudo medicinalis, Hirudo verbana, Hirudo orientalis [Baskova 2012]
- 25 °C (the optimal assay conditions determined for the recombinant His-tagged protein are in 0.1M potassium phosphate buffer, pH 6.6 containing 1 mM CuCl2 at 25°C); Xanthomonas phage Xo411 [Lee 2006]
- 30 °C; Streptococcus pneumoniae, Bacillus sp. (in: Bacteria), Salmo salar [Garcia 1999, Ye 2008, Kyomuhendo 2007]
- 30 °C (assay at); Gallus gallus, Ginglymostoma cirratum [Dang 2013, Hinds Vaughan 2013]
- 30 °C (recombinant enzyme); Homo sapiens [Huang 2011]
- 30-40 °C (substrate: lyophilized cell wall of Micrococcus luteus); Struthio camelus [Pooart 2005]
- 30-50 °C (below 30°C and above 50°C is a sharp decrease of activity); Schistocerca gregaria [Elmogy 2015]
- 35 °C (lytic activity towards Micrococcus lysodleikticus); Bacillus sp. (in: Bacteria) [Yan 2008]
- 37 °C; Staphylococcus aureus, Lactobacillus phage phigaY, Scophthalmus maximus [Hawiger 1968, Sugahara 2007, Yu 2013]
- 37 °C (assay at); Clostridium phage phi3626, Lactococcus lactis, Gallus gallus, Bacillus licheniformis [Zimmer 2002, Huard 2003, Evran 2010, Calderon 2011, Derde 2014, Zhang 2014]
- 37 °C (optimum temperature for isopeptidase activity); Apostichopus japonicus [Li 2018]
- 37-42 °C (assay at); Gallus gallus [Krupyanskii 2011]
- 40 45; Crassostrea virginica [Xue 2004]
- 40 °C; Penaeus monodon, Brassica oleracea, Homo sapiens [Xing 2008, Manikandan 2015, Wu 2015]
- 40 °C (FII); Pseudomonas aeruginosa [Wang 1997]
- 40 °C (assay at); Bos taurus, Ovis aries, Gallus gallus [Ito 1993, Shu 1998]
- 40 °C (recombinant enzyme); Homo sapiens [Yang 2011]
- 40 °C (substrate: lyophilized cell wall of Micrococcus luteus); Rhea americana [Pooart 2005]
- 42 °C (assay at, substrate 4-methylumbelliferyl-tetra N-acetyl-beta-chitotetraoxide); Hirudo medicinalis, Hirudo verbana, Hirudo orientalis [Baskova 2012]
- 45 °C; Oncorhynchus mykiss [Grinde 1988]
- 50 °C; Brassica sp., Saxidomus purpurata, Liolophura japonica, Monodonta labio [Bernier 1971, Miyauchi 2006, Miyauchi 2007]
- 50 °C (FI); Pseudomonas aeruginosa [Wang 1997]
- 50 °C (assay at); Alopochen aegyptiaca, Aix sponsa [Kawamura 2012]
- 50 °C (assay at, substrate N-acetylglucosamine oligomers); Meretrix lusoria [Kuwano 2013]
- 50 °C (the relative activity decreases above 50°C); Cristaria plicata [Dai 2015]
- 60 °C; Triticum aestivum, Omphalius pfeifferi, Gallus gallus [Audy 1988, Miyauchi 2007, Tegl 2016]
- 60 °C (lytic activity); Haliotis discus discus [Bathige 2013]
- 60 °C (lytic activity against Micrococcus lysodeikticus); Ruditapes philippinarum [Ding 2014]
- 65 °C (immobilized enzyme); Gallus gallus [Lian 2012]
- 75 °C; Ruditapes philippinarum [Kim 2012]

Temperature range:
- 10-65 °C; Oncorhynchus mykiss [Grinde 1988]
- 10-90 °C; Triticum aestivum [Audy 1988]
- 15-70 °C; Brassica sp. [Bernier 1971]
- 20-60 °C (20°C: about 85% of maximal activity, 60°C: about 75% of maximal activity, substrate: lyophilized cell wall of Micrococcus luteus); Struthio camelus [Pooart 2005]
- 20-60 °C (20°C: about 95% of maximal activity, 60°C: about 65% of maximal activity, substrate: lyophilized cell wall of Micrococcus luteus); Rhea americana [Pooart 2005]
- 20-60 °C (activity range); Bacillus licheniformis [Zhang 2014]
- 20-80 °C (immobilized enzyme, activity range, profile overview); Gallus gallus [Lian 2012]
- 20-90 °C (20°C: about 50% of maximal activity, 90°C: about 30% of maximal activity); Saxidomus purpurata [Miyauchi 2006]
- 22-60 °C (native g-type lysozyme activity slowly increases from a relatively high lytic activity at 4°C (45% of maximum) to peak lytic activity at 60°C. The recombinant enzyme reaches maximum activity at 22°C, high catalytic activity at 4°C and no activity at 60°C); Salmo salar [Myrnes 2013]
- 25-50 °C (25°C: maximal activity, 45°C: about 90% of maximal activity, 50°C: about 40% of maximal activity); Xanthomonas phage Xo411 [Lee 2006]
- 30-60 °C (about 80% activity at 30°C, 100% activity at 40°C, about 40% activity at 50°C, about 15% activity at 60°C, no activity at 10, 20 or 70°C); Brassica oleracea [Manikandan 2015]
- 30-90 °C (activity range, profile overview); Ruditapes philippinarum [Kim 2012]
- 4-70 °C (n-SalC lysozyme displays a sigmoidally increasing activity profile from 4°C to 70°C); Salmo salar [Myrnes 2013]
- 5-50 °C (5°C: about 55% of maximal activity, 50°C: about 65% of maximal activity); Bacillus sp. (in: Bacteria) [Yan 2008]
- 5-50 °C (5°C: about 70% of maximal activity, 50°C: about 40% of maximal activity); Salmo salar [Kyomuhendo 2007]

pI:
- pI is greater than 9.5 as determined by isoelectric focusing; Helicoverpa zea [Liu 2004]
- 11.2 (calculated from amino acid sequence); Gallus gallus [Sheng 2016]
- 11.4 (calculated from amino acid sequence); Gallus gallus [Guan 2019]
- 4.7 (calculated); Anopheles gambiae [Paskewitz 2008]
- 4.8 (calculated); Anopheles gambiae [Paskewitz 2008]
- 4.9 (sequence calculation); Lactococcus lactis [Huard 2003]
- 6.38 (sequence calculation); Physella acuta [Guo 2014]
- 6.4 (isoelectric focusing); Pseudomonas phage phiKMV [Lavigne 2004]
- 6.6 (calculated from amino acid sequence); Cristaria plicata [Dai 2015]
- 6.8 (calculated); Rhodnius prolixus [Ursic-Bedoya 2008]
- 7.1 (sequence calculation); Ruditapes philippinarum [Ding 2014]
- 7.65; Bos taurus [Barros 2013]
- 7.7 (calculated); Musca domestica [Ren 2009]
- 7.88 (calculated from sequence); Azumapecten farreri [Zhao 2007]
- 8.03 (sequence calculation); Haliotis discus discus [Bathige 2013]
- 8.44 (theoretical pI); Ruditapes philippinarum [Zhao 2010]
- 8.5 (calculated); Rhodnius prolixus [Ursic-Bedoya 2008]
- 8.5 (calculated from amino acid sequence); Penaeus penicillatus [Cai 2019]
- 8.8 (calculated); Penaeus monodon [Xing 2008]
- 9 (isoelectric focusing); Homo sapiens [Matano 2015]
- 9.1 (calculated); Helicoverpa armigera [Zhang 2009]
- 9.1 (calculated from sequence); Bufo gargarizans andrewsi [Zhao 2006]
- 9.3; Bacillus sp. (in: Bacteria) [Ye 2008]
- 9.3 (isoelectric focusing); Gallus gallus, Schistocerca gregaria [Matano 2015, Elmogy 2015]
- greater than 10 additional information; Crassostrea virginica [Xue 2004]

pH stability:
- broad pH stability; Bos taurus [Barros 2013]
- 1-2 (purified enzyme, 25°C, loss of 40% activity); Ruditapes philippinarum [Kim 2012]
- 1-3 (purified enzyme, 25°C, inactivation); Ruditapes philippinarum [Kim 2012]
- 11 (purified enzyme, 25°C, loss of 20% activity); Ruditapes philippinarum [Kim 2012]
- 12.2 (lysozyme sponaneously forms soluble oligomers, which are later stabilized by intermolecular disulfide bonds); Gallus gallus [Kumar 2009]
- 2 (the enzyme hydrolyzes at pH 2.0); Gallus gallus [Sharma 2016]
- 2 13 30 min, stable; Crassostrea virginica [Xue 2004]
- 2-11 (the recombinant enzyme retains more than 80% activity after 20 min at pH 2.0-11.0); Homo sapiens [Wu 2015]
- 2.8-6.4 (stable pH-range); Liolophura japonica [Miyauchi 2007]
- 3-10 (37°C, 4 h, stable); Struthio camelus, Rhea americana [Pooart 2005]
- 3.5 (stability at acidic pH, stable for weeks at 4°C); Ceratitis capitata [Fernandez-Sousa 1977]
- 4.8-5.6 (stable pH-range); Monodonta labio [Miyauchi 2007]
- 4.8-6 (stable pH-range); Omphalius pfeifferi [Miyauchi 2007]
- 4.8-6.8 (stable pH-range); Saxidomus purpurata [Miyauchi 2006]
- 6-8 (stable in presence of 0.01% bovine serum albumin); Pseudomonas aeruginosa [Ochi 1978]
- 6.5 (stable at high enzyme concentrations, for at least 2 months at 4°C); Pseudomonas aeruginosa [Ochi 1978]
- 8 (purified enzyme, 25°C, completely stable up to); Ruditapes philippinarum [Kim 2012]
- 8.7 (lability at alkaline pH); Ceratitis capitata [Fernandez-Sousa 1977]

Thermal stability:
- broad thermal stability; Bos taurus [Barros 2013]
- human lysozyme more resistant to heat than chicken; Homo sapiens [Barel 1972]
- lysozyme more stable than hen lysozyme; Nilssonia gangetica [Gayen 1977]
- lysozyme's interaction with two types of rod-shaped gold nanostructures reveals that the structure, lytic activity, and stability of the enzyme has not undergone any undesirable change. Once the protein is adsorbed onto the surface of gold nanorod/gold nanorice, it gains a more regular structure, retaining lytic activity and stability, kinetics, overview; Gallus gallus [Moghadam 2012]
- mutant and wild-type, study of structural basis of thermal stability; Tequatrovirus T4 [Alber 1987]
- temperature induced transitions in equine lysozyme; Equus caballus [Permyakov 2006]
- unfolding and potential refolding analysis due to cold adaptation and heat treatment, differential scanning calorimetry. Recombinant SalG has a melting temperature of 36.8°C under thermal denaturation conditions and regains activity after returning to permissive (low) temperature. Rapid and irreversible inactivation takes place during heating at high enzyme concentration; Salmo salar [Kyomuhendo 2010]
- 10-40 °C (the enzyme remains stable for 30 min at 10-40°C, activity sharply decreases to about 15% after 30 min at 50°C); Brassica oleracea [Manikandan 2015]
- 100 °C (2 h, 74% loss of activity); Pseudomonas phage phiKMV [Lavigne 2004]
- 100 °C (purified enzyme, pH 6.0, loss of 60% activity after 10 min, inactivation after 30 min); Ruditapes philippinarum [Kim 2012]
- 100 °C (purified recombinant enzyme, 10 min, 50% activity remaining); Homo sapiens [Yang 2011]
- 100 °C (stable for 60 min at pH 3); Heliothis virescens [Lockey 1996]
- 100 °C (the recombinant enzyme retains16% bacteriolytic activity after being heated to 100°C for 50 min); Cristaria plicata [Dai 2015]
- 120 °C (at 2 bar, 20 min, 79% loss of activity); Pseudomonas phage phiKMV [Lavigne 2004]
- 20 °C (10 min, 3% loss of activity); Xanthomonas phage Xo411 [Lee 2006]
- 20 °C (30 min, about 10% loss of activity); Bufo gargarizans andrewsi [Zhao 2006]
- 20 °C (purified enzyme, pH 6.0, 10-30 min, stable at); Ruditapes philippinarum [Kim 2012]
- 20-30 °C (10 min, stable); Struthio camelus, Rhea americana [Pooart 2005]
- 20-70 °C (unaffected, 10 min, pH 5.0); Bos taurus [Pahud 1982]
- 20-90 °C (stable temperature-range); Saxidomus purpurata [Miyauchi 2006]
- 25 °C (pH 3.2, half-life for the free enzyme is 39 h, for the enzyme immobilized on tosyl-activated and carboxylated micro-size magnetic particles is 280 h and 134 h, respectively); Gallus gallus [Liburdi 2012]
- 25.3 °C (loss of 50% activity); Equus caballus [Permyakov 2010]
- 30 °C (10 min, 14% loss of activity); Xanthomonas phage Xo411 [Lee 2006]
- 37 °C (35% residual activity after 4 days, pH 4); Homo sapiens [Parry 1969]
- 37 °C (stable below); Pseudomonas aeruginosa [Ochi 1978]
- 40 °C (10 min, 25% loss of activity); Xanthomonas phage Xo411 [Lee 2006]
- 40 °C (10 min, about 15% loss of activity); Struthio camelus [Pooart 2005]
- 40 °C (10 min, about 20% loss of activity); Rhea americana [Pooart 2005]
- 40 °C (no loss of activity up to, 5 min); Lederbergvirus P22 [Koteswara Rao 1971]
- 40 °C (purified enzyme, pH 6.0, 10-30 min, loss of 25-30% activity); Ruditapes philippinarum [Kim 2012]
- 40 °C (unstable above); Pseudomonas aeruginosa [Ochi 1978]
- 45 °C (inactivation above, 10 min); Tequatrovirus T4 [Szewczyk 1981]
- 45.4 °C (thermal denaturation of the catalytic module); Streptococcus pneumoniae [Monterroso 2008]
- 50 °C (10 min, 30% loss of activity); Xanthomonas phage Xo411 [Lee 2006]
- 50 °C (10 min, about 30% loss of activity); Struthio camelus [Pooart 2005]
- 50 °C (FI unaffected, 10 min); Pseudomonas aeruginosa [Wang 1997]
- 53 °C (50% inactivation at); Bacteriophage sp. [Tsugita 1971]
- 55 °C (10 min, 66% loss of activity); Xanthomonas phage Xo411 [Lee 2006]
- 55 °C (Tm-value for mutant enzyme E73S is 54.5°C); Struthio camelus [Kawamura 2006]
- 57 °C (Tm-value for mutant E73A is 57.4°C. Tm-value for mutant E73Q is 56.6°C); Struthio camelus [Kawamura 2006]
- 60 °C (10 min, about 25% loss of activity); Rhea americana [Pooart 2005]
- 60 °C (FII, unaffected, 10 min); Pseudomonas aeruginosa [Wang 1997]
- 60 °C (purified commercial enzyme, pH 6.2, 60 min, inactivation); Gallus gallus [Moghadam 2012]
- 60 °C (purified recombinant enzyme, 45 min, 95% activity remaining); Homo sapiens [Yang 2011]
- 60-100 °C (15 min of treatment at 100°C disrupts almost all the antibacterial activity of the recombinant enzyme. Under 80°C, the recombinant enzyme can maintain about 60% of its activity for 15 min, and quickly loses the antibacterial activity after that. After incubation at 60°C for 45 min, the recombinant enzyme keeps 60% of its activity); Homo sapiens [Wu 2015]
- 60-70 °C (10 min, about 40% loss of activity); Struthio camelus [Pooart 2005]
- 61 °C (Tm-value for wild-type enzyme is 60.6°C); Struthio camelus [Kawamura 2006]
- 62.8 °C (Tm value, pH 2.0); Bos taurus [Nonaka 2009]

References:
[Audy 1988] Audy, P.; Trudel, J.; Asselin, A. Purification and characterization of a lysozyme from wheat germ (1988), Plant Sci., 58, 43-50.
[Grinde 1988] Grinde, B.; Jolles, J.; Jolles, P. Purification and characterization of two lysozymes from rainbow trout (Salmo gairdneri) (1988), Eur. J. Biochem., 173, 269-273.
[Alber 1987] Alber, T.; Matthews, W. Structure and thermal stability of phage T4 lysozyme (1987), Methods Enzymol., 154E, 511-533.
[Lockey 1996] Lockey, T.D.; Ourth, D.D. Purification and characterization of lysozyme from hemolymph of Heliothis virescens larvae (1996), Biochem. Biophys. Res. Commun., 220, 502-508.
[Szewczyk 1983] Szewczyk, B.; Skorko, R. Purification and some properties of bacteriophage T4 particle-associated lysozyme (1983), Eur. J. Biochem., 133, 717-722.
[Pahud 1982] Pahud, J.J.; Widmer, F. Calf rennet lysozyme (1982), Biochem. J., 201, 661-664.
[Garcia 1999] Garcia, P.; Gonzalez, M.P.; Garcia, E.; Garcia, J.L.; Lopez, R. The molecular characterization of the first autolytic lysozyme of Streptococcus pneumonia reveals evolutionary mobile domains (1999), Mol. Microbiol., 33, 128-138.
[Szewczyk 1981] Szewczyk, B.; Skorko, R. Lysozyme activity of bacteriophage T4 ghosts (1981), Biochim. Biophys. Acta, 662, 131-137.
[Carroll 1979] Carroll, S.F.; Martinez, R.J. Purification and properties of rabbit alveolar macrophage lysozyme (1979), Infect. Immun., 24, 460-467.
[Ochi 1978] Ochi, N.; Azegami, M.; Ishi, S. Bacteriolytic enzyme induced from pyocinogenic Pseudomonas aeruginosa (1978), J. Biochem., 83, 727-736.
[Morita 1978] Morita, T.; Hara, S.; Matsushima, Y. Purification and characterization of lysozyme produced by Streptomyces erythraeus (1978), J. Biochem., 83, 893-903.
[Gayen 1977] Gayen, S.K.; Som, S.; Sinha, N.K.; Sen, A. Lysozymes in egg whites of toroises and turtle. Purification and properties of egg white lysozyme of Trionyx gangeticus cuvier (1977), Arch. Biochem. Biophys., 183, 432-442.
[Fernandez-Sousa 1977] Fernandez-Sousa, J.M.; Gavilanse, J.G.; Municio, A.M.; Perez-Arando, A.; Rodriguez, R. Lysozyme from the insect Ceratitis capitata eggs (1977), Eur. J. Biochem., 72, 25-33.
[Tsugita 1971] Tsugita, A. Phage lysozyme and other lytic enzymes (1971), The Enzymes, 3rd Ed. (Boyer, P. D. , ed. ), 5, 343-411.
[Barel 1972] Barel, A.O.; Prieels, J.P.; Maes, E.; Looze, Y.; Leonis, J. Comparative physicochemical studies of human alpha-lactalbumin and human lysozyme (1972), Biochim. Biophys. Acta, 257, 288-296.
[Koteswara Rao 1971] Koteswara Rao, G.R.; Burma, D.P. Purification and properties of phage P22-induced lysozyme (1971), J. Biol. Chem., 246, 6474-6479.
[Bernier 1971] Bernier, I.; van Leemputten, E.; Horisberger, M.; Bush, D.A.; Jolles, P. The turnip lysozyme (1971), FEBS Lett., 14, 100-104.
[Hawiger 1968] Hawiger, J. Purification and properties of lysozyme produced by Staphylococcus aureus (1968), J. Bacteriol., 95, 376-384.
[Parry 1969] Parry, R.M.; Chandan, R.C.; Shahani, K.M. Isolation and Characterization of human milk lysozyme (1969), Arch. Biochem. Biophys., 103, 59-65.
[Ito 1993] Ito, Y.; Yamada, H.; Nakamura, M.; Yoshikawa, A.; Ueda, T.; Imoto, T. The primary structures and properties of non-stomach lysozymes of sheep and cow, and implication for functional divergence of lysozyme (1993), Eur. J. Biochem., 213, 649-658.
[Shu 1998] Shu, Y.; Maki, S.; Nakamura, S.; Kato, A. Double-glycosylated lysozyme at positions 19 and 49 constructed by genetic modification and its surface functional properties (1998), J. Agric. Food Chem., 46, 2433-2438.
[Wang 1997] Wang, S.L.; Chang, W.T. Purification and characterization of two bifunctional chitinases/lysozymes extracellulary produced by Pseudomonas aeruginosa K-187 in a shrimp and crab shell powder medium (1997), Appl. Environ. Microbiol., 63, 380-386.
[Croux 1992] Croux, C.; Canard, B.; Goma, G.; Sucaille, P. Purification and characterization of an extracellular muramidase of Clostridium acetobutylicum ATCC 824 that acts on non-N-acetylated peptidoglycan (1992), Appl. Environ. Microbiol., 58, 1075-1081.
[Ito 1995] Ito, Y.; Nakamura, M.; Hotani, T.; Imoto, T. Insect lysozyme from house fly (Musca domestica) larvae: Possible digestive function based on sequence and enzymatic properties (1995), J. Biochem., 118, 546-551.
[Ito 1990] Ito, Y.; Yamada, H.; Nakamura, S.; Imoto, T. Purification, amino acid sequence, and some properties of rabbit kidney lysozyme (1990), J. Biochem., 107, 236-241.
[Kato 1992] Kato, A.; Tanimoto, S.; Muraki, Y.; Kobayashi, K.; Kumagai, I. Structural and functional properties of hen egg-white lysozyme deamidated by protein engineering (1992), Biosci. Biotechnol. Biochem., 56, 1424-1428.
[Zimmer 2002] Zimmer, M.; Vukov, N.; Scherer, S.; Loessner, M.J. The murein hydrolase of the bacteriophage phi3626 dual lysis system is active against all tested Clostridium perfringens strains (2002), Appl. Environ. Microbiol., 68, 5311-5317.
[Huard 2003] Huard, C.; Miranda, G.; Wessner, F.; Bolotin, A.; Hansen, J.; Foster, S.J.; Chapot-Chartier, M.P. Characterization of AcmB, an N-acetylglucosaminidase autolysin from Lactococcus lactis (2003), Microbiology, 149, 695-705.
[Xu 2004] Xu, X.; Kashima, O.; Saito, A.; Azakami, H.; Kato, A. Structural and functional properties of chicken lysozyme fused serine-rich heptapeptides at the C-terminus (2004), Biosci. Biotechnol. Biochem., 68, 1273-1278.
[Pooart 2005] Pooart, J.; Torikata, T.; Araki, T. Enzymatic properties of rhea lysozyme (2005), Biosci. Biotechnol. Biochem., 69, 103-112.
[Lavigne 2004] Lavigne, R.; Briers, Y.; Hertveldt, K.; Robben, J.; Volckaert, G. Identification and characterization of a highly thermostable bacteriophage lysozyme (2004), Cell. Mol. Life Sci., 61, 2753-2759.
[Xue 2004] Xue, Q.; Schey, K.L.; Volety, A.K.; Chu, F.E.; La Peyre, J.F. Purification and characterization of lysozyme from plasma of the eastern oyster (Crassostrea irginica) (2004), Comp. Biochem. Physiol. B, 139B, 11-25.
[Zhao 2006] Zhao, Y.; Jin, Y.; Lee, W.H.; Zhang, Y. Purification of a lysozyme from skin secretions of Bufo andrewsi (2006), Comp. Biochem. Physiol. C, 142, 46-52.
[Liu 2004] Liu, F.; Cui, L.; Cox-Foster, D.; Felton, G.W. Characterization of a salivary lysozyme in larval Helicoverpa zea (2004), J. Chem. Ecol., 30, 2439-2457.
[Ye 2008] Ye, J.; Wang, C.; Chen, X.; Guo, S.; Sun, M. Marine lysozyme from a marine bacterium that inhibits angiogenesis and tumor growth (2008), Appl. Microbiol. Biotechnol., 77, 1261-1267.
[Li 2007] Li, S.; Li, B.; Fei, Y.; Jiang, D.; Sheng, Y.; Sun, Y.; Zhang, J. Exon grafting yields a "two active-site" lysozyme (2007), Biochem. Biophys. Res. Commun., 358, 997-1001.
[Kyomuhendo 2007] Kyomuhendo, P.; Myrnes, B.; Nilsen, I.W. A cold-active salmon goose-type lysozyme with high heat tolerance (2007), Cell. Mol. Life Sci., 64, 2841-2847.
[Thammasirirak 2006] Thammasirirak, S.; Ponkham, P.; Preecharram, S.; Khanchanuan, R.; Phonyothee, P.; Daduang, S.; Srisomsap, C.; Araki, T.; Svasti, J. Purification, characterization and comparison of reptile lysozymes (2006), Comp. Biochem. Physiol. C, 143, 209-217.
[Miyauchi 2006] Miyauchi, K.; Matsumiya, M.; Mochizuki, A. Purification and characterization of lysozyme from purple washington clam Saxidomus purpuratus (2006), Fish. Sci., 72, 1300-1305.
[Miyauchi 2007] Miyauchi, K.; Tsubuku, N.; Matsumiya, M.; Mochizuki, A. Characterization of lysozymes from three shellfish (2007), Fish. Sci., 73, 1404-1406.
[Yan 2008] Yan, C.L.; Ding, B.X.; Lan, X.M.; Guo, S.B.; Xie, Y.Y.; Wang, C.B. The toxicity study on marine low-temperature lysozyme (2008), Food Chem. Toxicol., 46, 604-609.
[Sugahara 2007] Sugahara, K.; Yokoi, K.J.; Nakamura, Y.; Nishino, T.; Yamakawa, A.; Taketo, A.; Kodaira, K. Mutational and biochemical analyses of the endolysin Lys(gaY) encoded by the Lactobacillus gasseri JCM 1131T phage phi gaY (2007), Gene, 404, 41-52.
[Kawamura 2006] Kawamura, S.; Ohno, K.; Ohkuma, M.; Chijiiwa, Y.; Torikata, T. Experimental verification of the crucial roles of Glu73 in the catalytic activity and structural stability of goose type lysozyme (2006), J. Biochem., 140, 75-85.
[Cancado 2007] Cancado, F.C.; Valerio, A.A.; Marana, S.R.; Barbosa, J.A. The crystal structure of a lysozyme c from housefly Musca domestica, the first structure of a digestive lysozyme (2007), J. Struct. Biol., 160, 83-92.
[Zhao 2007] Zhao, J.; Song, L.; Li, C.; Zou, H.; Ni, D.; Wang, W.; Xu, W. Molecular cloning of an invertebrate goose-type lysozyme gene from Chlamys farreri, and lytic activity of the recombinant protein (2007), Mol. Immunol., 44, 1198-1208.
[Tsuchiya 2007] Tsuchiya, Y.; Morioka, K.; Yoshida, K.; Shirai, J.; Kokuho, T.; Inumaru, S. Effect of N-terminal mutation of human lysozyme on enzymatic activity (2007), Nucleic Acids Symp. Ser., 51, 465-466.
[Lee 2006] Lee, C.N.; Lin, J.W.; Chow, T.Y.; Tseng, Y.H.; Weng, S.F. A novel lysozyme from Xanthomonas oryzae phage varphiXo411 active against Xanthomonas and Stenotrophomonas (2006), Protein Expr. Purif., 50, 229-237.
[Permyakov 2006] Permyakov, S.E.; Khokhlova, T.I.; Nazipova, A.A.; Zhadan, A.P.; Morozova-Roche, L.A.; Permyakov, E.A. Calcium-binding and temperature induced transitions in equine lysozyme: new insights from the pCa-temperature "phase diagrams" (2006), Proteins, 65, 984-998.
[Zhang 2009] Zhang, Y.; Huang, J.; Zhou, B.; Zhang, C.; Liu, W.; Miao, X.; Huang, Y. Up-regulation of lysozyme gene expression during metamorphosis and immune challenge of the cotton bollworm, Helicoverpa armigera (2009), Arch. Insect Biochem. Physiol., 70, 18-29.
[Kumar 2009] Kumar, S.; Ravi, V.K.; Swaminathan, R. Suppression of lysozyme aggregation at alkaline pH by tri-N-acetylchitotriose (2009), Biochim. Biophys. Acta, 1794, 913-920.
[Nonaka 2009] Nonaka, Y.; Akieda, D.; Aizawa, T.; Watanabe, N.; Kamiya, M.; Kumaki, Y.; Mizuguchi, M.; Kikukawa, T.; Demura, M.; Kawano, K. X-ray crystallography and structural stability of digestive lysozyme from cow stomach (2009), FEBS J., 276, 2192-2200.
[Paskewitz 2008] Paskewitz, S.M.; Li, B.; Kajla, M.K. Cloning and molecular characterization of two invertebrate-type lysozymes from Anopheles gambiae (2008), Insect Mol. Biol., 17, 217-225.
[Monterroso 2008] Monterroso, B.; Saiz, J.L.; Garcia, P.; Garcia, J.L.; Menendez, M. Insights into the structure-function relationships of pneumococcal cell wall lysozymes, LytC and Cpl-1 (2008), J. Biol. Chem., 283, 28618-28628.
[Ren 2009] Ren, Q.; Zhao, X.; Wang, J. Molecular characterization and expression analysis of a chicken-type lysozyme gene from housefly (Musca domestica) (2009), J. Genet. Genomics, 36, 7-16.
[Ursic-Bedoya 2008] Ursic-Bedoya, R.J.; Nazzari, H.; Cooper, D.; Triana, O.; Wolff, M.; Lowenberger, C. Identification and characterization of two novel lysozymes from Rhodnius prolixus, a vector of Chagas disease (2008), J. Insect Physiol., 54, 593-603.
[Xing 2008] Xing, Y.; Feng-Ying, G.; Qing-Mei, Z.; Jun-Jie, B.; Huan, W.; Hai-Hua, L.; Qing, J. Cloning and characterization of the tiger shrimp lysozyme (2008), Mol. Biol. Rep., 36, 1239-1246.
[Zhao 2010] Zhao, J.; Qiu, L.; Ning, X.; Chen, A.; Wu, H.; Li, C. Cloning and characterization of an invertebrate type lysozyme from Venerupis philippinarum (2010), Comp. Biochem. Physiol. B, 156, 56-60.
[Krupyanskii 2011] Krupyanskii, Y.; Knox, P.; Loiko, N.; Abdulnasirov, E.; Korotina, O.; Stepanov, S.; Zakharova, N.; Nikolaev, Y.; El-Registan, G.; Rubin, A. Influence of chemical chaperones on the properties of lysozyme and the reaction center protein from Rhodobacter sphaeroides (2011), Biofizika, 56, 8-23.
[Kyomuhendo 2010] Kyomuhendo, P.; Myrnes, B.; Brandsdal, B.O.; Smalas, A.O.; Nilsen, I.W.; Helland, R. Thermodynamics and structure of a salmon cold active goose-type lysozyme (2010), Comp. Biochem. Physiol. B, 156, 254-263.
[Huang 2011] Huang, P.; Li, W.S.; Xie, J.; Yang, X.M.; Jiang, D.K.; Jiang, S.; Yu, L. Characterization and expression of HLysG2, a basic goose-type lysozyme from the human eye and testis (2011), Mol. Immunol., 48, 524-531.
[Gill 2011] Gill, A.; Scanlon, T.C.; Osipovitch, D.C.; Madden, D.R.; Griswold, K.E. Crystal structure of a charge engineered human lysozyme having enhanced bactericidal activity (2011), PLoS ONE, 6, e16788.
[Yang 2011] Yang, B.; Wang, J.; Tang, B.; Liu, Y.; Guo, C.; Yang, P.; Yu, T.; Li, R.; Zhao, J.; Zhang, L.; Dai, Y.; Li, N. Characterization of bioactive recombinant human lysozyme expressed in milk of cloned transgenic cattle (2011), PLoS ONE, 6, e17593.
[Evran 2010] Evran, S.; Yasa, I.; Telefoncu, A. Modification of lysozyme with oleoyl chloride for broadening the antimicrobial specificity (2010), Prep. Biochem. Biotechnol., 40, 316-325.
[Calderon 2011] Calderon, C.; Abuin, E.; Lissi, E.; Montecinos, R. Effect of human serum albumin on the kinetics of 4-methylumbelliferyl-beta-D-N-N'-N'' triacetylchitotrioside hydrolysis catalyzed by hen egg white lysozyme (2011), Protein J., 30, 367-373.
[Permyakov 2010] Permyakov, S.; Khokhlova, T.; Uversky, V.; Permyakov, E. Analysis of Ca2+/Mg2+ selectivity in alpha-lactalbumin and Ca2+-binding lysozyme reveals a distinct Mg2+-specific site in lysozyme (2010), Proteins, 78, 2609-2624.
[Liburdi 2012] Liburdi, K.; Straniero, R.; Benucci, I.; Vittoria Garzillo, A.M.; Esti, M. Lysozyme immobilized on micro-sized magnetic particles: kinetic parameters at wine pH (2012), Appl. Biochem. Biotechnol., 166, 1736-1746.
[Dang 2013] Dang, L.P.; Fang, W.Z.; Li, Y.; Wang, Q.; Xiao, H.Z.; Wang, Z.Z. Ionic liquid-induced structural and activity changes in hen egg white lysozyme (2013), Appl. Biochem. Biotechnol., 169, 290-300.
[Baskova 2012] Baskova, I.; Kharitonova, O.; Zavalova, L. Lysozyme activity of the salivary gland secretion of the medicinal leeches H. verbana, H. medicinalis, and H. orientalis (2012), Biochemistry (Moscow), 6, 138-143.
[Barros 2013] Barros, G.O.; Ballen, M.A.; Woodard, S.L.; Wilken, L.R.; White, S.G.; Damaj, M.B.; Mirkov, T.E.; Nikolov, Z.L. Recovery of bovine lysozyme from transgenic sugarcane stalks: extraction, membrane filtration, and purification (2013), Bioprocess Biosyst. Eng., 36, 1407-1416.
[Kawamura 2012] Kawamura, S.; Toshima, G.; Chijiiwa, Y.; Torikata, T.; Araki, T. Amino acid sequence of Egyptian goose egg-white lysozyme and effects of amino acid substitution on the enzymatic activity (2012), Biosci. Biotechnol. Biochem., 76, 691-698.
[Kuwano 2013] Kuwano, Y.; Yoneda, K.; Kawaguchi, Y.; Araki, N.; Araki, T. The complete amino acid sequence and enzymatic properties of an i-type lysozyme isolated from the common orient clam (Meretrix lusoria) (2013), Biosci. Biotechnol. Biochem., 77, 2269-2277.
[Myrnes 2013] Myrnes, B.; Seppola, M.; Johansen, A.; Overb?, K.; Callewaert, L.; Vanderkelen, L.; Michiels, C.W.; Nilsen, I.W. Enzyme characterisation and gene expression profiling of Atlantic salmon chicken- and goose-type lysozymes (2013), Dev. Comp. Immunol., 40, 11-19.
[Bathige 2013] Bathige, S.D.; Umasuthan, N.; Kasthuri, S.R.; Whang, I.; Lim, B.S.; Nam, B.H.; Lee, J. A bifunctional invertebrate-type lysozyme from the disk abalone, Haliotis discus discus: genome organization, transcriptional profiling and biological activities of recombinant protein (2013), Dev. Comp. Immunol., 41, 282-294.
[Ding 2014] Ding, J.; Wang, R.; Yang, F.; Zhao, L.; Qin, Y.; Zhang, G.; Yan, X. Identification and characterization of a novel phage-type like lysozyme from Manila clam, Ruditapes philippinarum (2014), Dev. Comp. Immunol., 47, 81-89.
[Yu 2013] Yu, L.P.; Sun, B.G.; Li, J.; Sun, L. Characterization of a c-type lysozyme of Scophthalmus maximus: expression, activity, and antibacterial effect (2013), Fish Shellfish Immunol., 34, 46-54.
[Pridgeon 2013] Pridgeon, J.W.; Klesius, P.H.; Dominowski, P.J.; Yancey, R.J.; Kievit, M.S. Recombinant goose-type lysozyme in channel catfish: lysozyme activity and efficacy as plasmid DNA immunostimulant against Aeromonas hydrophila infection (2013), Fish Shellfish Immunol., 35, 1309-1319.
[Hinds Vaughan 2013] Hinds Vaughan, N.; Smith, S.L. Isolation and characterization of a c-type lysozyme from the nurse shark (2013), Fish Shellfish Immunol., 35, 1824-1828.
[Guo 2014] Guo, Y.; He, H. Identification and characterization of a goose-type lysozyme from sewage snail Physa acuta (2014), Fish Shellfish Immunol., 39, 321-325.
[Kim 2012] Kim, M.; Park, M.; Jeong, Y. Purification and characterization of lysozyme from filipino venus, Ruditapes philippinarum (2012), Food Sci. Biotechnol., 21, 1463-1468.
[Moghadam 2012] Moghadam, T.T.; Ranjbar, B.; Khajeh, K. Conformation and activity of lysozyme on binding to two types of gold nanorods: a comparative study (2012), Int. J. Biol. Macromol., 51, 91-96.
[Derde 2014] Derde, M.; Guerin-Dubiard, C.; Lechevalier, V.; Cochet, M.F.; Jan, S.; Baron, F.; Gautier, M.; Vie, V.; Nau, F. Dry-heating of lysozyme increases its activity against Escherichia coli membranes (2014), J. Agric. Food Chem., 62, 1692-1700.
[Zhang 2014] Zhang, H.; Fu, G.; Zhang, D. Cloning, characterization, and production of a novel lysozyme by different expression hosts (2014), J. Microbiol. Biotechnol., 24, 1405-1412.
[Lian 2012] Lian, Z.; Ma, Z.; Wei, J.; Liu, H. Preparation and characterization of immobilized lysozyme and evaluation of its application in edible coatings (2012), Process Biochem., 47, 201-208.
[Manikandan 2015] Manikandan, M.; Balasubramaniam, R.; Chun, S.C. A single-step purification of cauliflower lysozyme and its dual role against bacterial and fungal plant pathogens (2015), Appl. Biochem. Biotechnol., 177, 556-566 .
[Kurdyumov 2015] Kurdyumov, A.S.; Manuvera, V.A.; Baskova, I.P.; Lazarev, V.N. A comparison of the enzymatic properties of three recombinant isoforms of thrombolytic and antibacterial protein - Destabilase-Lysozyme from medicinal leech (2015), BMC Biochem., 16, 27 .
[Matano 2015] Matano, M.; Nakajima, K.; Kashiwagi, Y.; Udaka, S.; Maehashi, K. Sweetness characterization of recombinant human lysozyme (2015), Comp. Biochem. Physiol. B, 188, 8-14 .
[Li 2018] Li, C.; Zhao, Y.; Liu, T.; Huang, J.; Zhang, Q.; Liu, B.; Xiao, S.; Wang, H.; Liu, B.; Wang, J.; Cong, L. The distribution and function characterization of the i type lysozyme from Apostichopus japonicus (2018), Fish Shellfish Immunol., 74, 419-425 .
[Cai 2019] Cai, S.; Zhang, Y.; Wu, F.; Wu, R.; Yang, S.; Li, Y.; Xu, Y. Identification and functional characterization of a c-type lysozyme from Fenneropenaeus penicillatus (2019), Fish Shellfish Immunol., 88, 161-169 .
[Guan 2019] Guan, Y.F.; Lai, S.Y.; Lin, C.S.; Suen, S.Y.; Wang, M.Y. Purification of lysozyme from chicken egg white using diatom frustules (2019), Food Chem., 286, 483-490 .
[Sheng 2016] Sheng, L.; Wang, J.; Huang, M.; Xu, Q.; Ma, M. The changes of secondary structures and properties of lysozyme along with the egg storage (2016), Int. J. Biol. Macromol., 92, 600-606 .
[Elmogy 2015] Elmogy, M.; Bassal, T.T.; Yousef, H.A.; Dorrah, M.A.; Mohamed, A.A.; Duvic, B. Isolation, characterization, kinetics, and enzymatic and nonenzymatic microbicidal activities of a novel c-type lysozyme from plasma of Schistocerca gregaria (Orthoptera Acrididae) (2015), J. Insect Sci., 15, 57 .
[Dai 2015] Dai, W.; Wu, D.; Zhang, M.; Wen, C.; Xie, Y.; Hu, B.; Jian, S.; Zeng, M.; Tao, Z. Molecular cloning and functional characterization of a novel i-type lysozyme in the freshwater mussel Cristaria plicata (2015), Microbiol. Immunol., 59, 744-755 .
[Wu 2015] Wu, H.; Cao, D.; Liu, T.; Zhao, J.; Hu, X.; Li, N. Purification and characterization of recombinant human lysozyme from eggs of transgenic chickens (2015), PLoS ONE, 10, e0146032 .
[Sharma 2016] Sharma, P.; Verma, N.; Singh, P.K.; Korpole, S.; Ashish, S. Characterization of heat induced spherulites of lysozyme reveals new insight on amyloid initiation (2016), Sci. Rep., 6, 22475 .
[Tegl 2016] Tegl, G.; Oehlknecht, C.; Vielnascher, R.; Rollett, A.; Hofinger-Horvath, A.; Kosma, P.; Guebitz, G. Cellobiohydrolases produce different oligosaccharides from chitosan (2016), Biomacromolecules, 17, 2284-2292 .